Organism: Mycosarcoma maydis (Corn smut fungus) (Ustilago maydis)

Member: Siderophore peptide synthetase fer3, gene fer3, UniProt Q4PEM9, EC 6.3.2.-
  Function: Nonribosomal peptide synthetase; part of the gene cluster that mediates the biosynthesis of siderophore ferrichrome A which is contributing to organismal virulence (PubMed:17138696, PubMed:20070524). The first step of ferrichrome A biosynthesis is performed by the HMG-CoA synthase hcs1 which catalyzes the generation of HMG-CoA and CoA using acetoacetyl-CoA and acetyl-CoA as substrates (PubMed:20070524). The enoyl-CoA isomerase/hydratase fer4 then catalyzes the conversion of hcs1-produced HMG-CoA to methylglutaconyl-CoA (PubMed:20070524). The acyltransferase fer5 then fuses the fer4-generated methylglutaconyl-CoA with sid1-generated hydroxyornithine to yield methylglutaconyl hydroxyornithine (PubMed:20070524). Methylglutaconyl hydroxyornithine is then available for use by the NRPS fer3 to generate ferrichrome A (PubMed:20070524).
  Evidence for the pathway: experimental (PMID:20070524)
Member: Enoyl-CoA isomerase/hydratase fer4, gene fer4, UniProt Q4PEN0, EC 4.2.1.17
  a (3S)-3-hydroxyacyl-CoA = a (2E)-enoyl-CoA + H2O [RHEA:16105] PMID:17138696
  a 4-saturated-(3S)-3-hydroxyacyl-CoA = a (3E)-enoyl-CoA + H2O [RHEA:20724] PMID:17138696
  Evidence for the pathway: experimental (PMID:20070524)
Member: Acyltransferase fer5, gene fer5, UniProt Q4PEN1, EC 2.3.-.-
  Function: Acyltransferase; part of the gene cluster that mediates the biosynthesis of siderophore ferrichrome A which is contributing to organismal virulence (PubMed:17138696, PubMed:20070524). The first step of ferrichrome A biosynthesis is performed by the HMG-CoA synthase hcs1 which catalyzes the generation of HMG-CoA and CoA using acetoacetyl-CoA and acetyl-CoA as substrates (PubMed:20070524). The enoyl-CoA isomerase/hydratase fer4 then catalyzes the conversion of hcs1-produced HMG-CoA to methylglutaconyl-CoA (PubMed:20070524). The acyltransferase fer5 then fuses the fer4-generated methylglutaconyl-CoA with sid1-generated hydroxyornithine to yield methylglutaconyl hydroxyornithine (PubMed:20070524). Methylglutaconyl hydroxyornithine is then available for use by the NRPS fer3 to generate ferrichrome A (PubMed:20070524).
  Evidence for the pathway: experimental (PMID:20070524)
Member: Hydroxymethylglutaryl-CoA synthase, gene hcs1, UniProt Q4P3F1, EC 2.3.3.10
  acetoacetyl-CoA + acetyl-CoA + H2O = (3S)-3-hydroxy-3-methylglutaryl-CoA + CoA + H(+) [RHEA:10188] PMID:20070524
  Evidence for the pathway: experimental (PMID:20070524)

Pathway: Siderophore biosynthesis in Mycosarcoma maydis (Corn smut fungus) (Ustilago maydis).
